AT3G61260
Organism: Arabidopsis thaliana

Ligands in cell-cell communication lists:
- MC9: listed by PlantPhoneDB; from BIOGRID
- PME61 (Probable pectinesterase/pectinesterase inhibitor 35): listed by PlantPhoneDB; from STRING